Unknown, leaf
Arabidopsis thaliana, GreenCells

Tissue: leaf

Markers from single-cell data (lncRNA) (26):
- ATHA_LNC000460
- ATHA_LNC000435
- ATHA_LNC000532
- STRG.6609
- ATHA_LNC000533
- STRG.5933
- STRG.10968
- AT1G04047 (ncRNA)
- ATHA_LNC000381
- STRG.10384
- STRG.12955
- STRG.8298
- STRG.21711
- STRG.13025
- AT1G67365 (ncRNA)
- STRG.2890
- STRG.1956
- AT2G05215 (ncRNA)
- ATHA_LNC000534
- AT3G06355 (ncRNA)
- STRG.5063
- STRG.15127
- ATHA_LNC000458
- STRG.3475
- ATHA_LNC000724
- AT4G07190 (ncRNA)
